Paricalcitol (JAN/USP/INN)
KEGG drug D00930
Also called: Zemplar (TN)

Properties:
* Formula: C27H44O3
* Exact mass: 416.3290
* Mol weight: 416.64

Efficacy:
* Antihyperparathyroidism, Vitamin D receptor agonist

Diseases:
* Secondary hyperparathyroidism

Targets:
* NR1I1 (VDR)

Pathways of the targets:
* Parathyroid hormone synthesis, secretion and action (hsa04928)
* Endocrine and other factor-regulated calcium reabsorption (hsa04961)

Class:
* Gastrointestinal agent
* DG01607  Vitamin D derivatives

Products:
* PARICALCITOL (Amneal Pharmaceuticals LLC), PARICALCITOL (Amneal Pharmaceuticals LLC), PARICALCITOL (Aurobindo Pharma Limited), PARICALCITOL (Bionpharma), PARICALCITOL (Bryant Ranch Prepack), PARICALCITOL (Bryant Ranch Prepack), PARICALCITOL (Bryant Ranch Prepack), PARICALCITOL (Bryant Ranch Prepack), PARICALCITOL (Dr. Reddy's Laboratories Limited), PARICALCITOL (Eugia US LLC), PARICALCITOL (MARKSANS PHARMA LIMITED), PARICALCITOL (TIME CAP LABORATORIES)

Classification:
* Anatomical Therapeutic Chemical (ATC) classification > H SYSTEMIC HORMONAL PREPARATIONS, EXCL. SEX HORMONES AND INSULINS > H05 CALCIUM HOMEOSTASIS > H05B ANTI-PARATHYROID AGENTS > H05BX Other anti-parathyroid agents > H05BX02 Paricalcitol
* USP drug classification > Metabolic Bone Disease Agents > Vitamin D-related Agents > Paricalcitol
* Drug groups > Gastrointestinal agent > DG01607  Vitamin D derivatives
* Target-based classification of drugs > Nuclear receptors > Thyroid hormone like receptors > Vitamin D3 like receptor > NR1I1 (VDR)

Comment:
* Vitamin D analog
* Treatment of osteodystrophy (for the reduction of parathyroid hormone levels)
* Same as: C08127
* ATC code: H05BX02
* Product: D00930<US>

Cross-references:
* CAS: 131918-61-1
* PubChem: 7847993
* LigandBox: D00930
